A compound

[Properties]
* Formula: C4H10N2O3
* Exact mass: 134.0691
* Mol weight: 134.13

[Reactions]
* (2S,3S)-2-Acetamido-3-hydroxy-4-aminobutyrate + H2O <=> this compound + Acetate (R13639, EC 3.5.1.125)
* this compound <=> L-2,4-Diaminobutanoate (R13640)

[Pathways]
* Glycine, serine and threonine metabolism (map00260)
* Microbial metabolism in diverse environments (map01120)

This compound is 4-Amino-L-allothreonine.
KEGG compound C23136
Also called: (2S,3S)-2,4-Diamino-3-hydroxybutyrate

[Cross-references]
* PubChem: 523033179
